Possible Homo sapiens genes, matched automatically to the figure's text: CUTA, MTOR, CP
Possible Mus musculus genes, matched automatically to the figure's text: Cuta, Mtor, Cp, Ltp

Caption: Schematic representation of proteins associated with neurotoxicity and neurodegeneration. AD is a disease caused by a complex talk between various pathologies and proteins associated with them. For example, amyloidogenic processing of APP results in the secretion of one major form of Aβ, i.e., Aβ-40, along with few minor species containing 42 or 43 amino acid residues, which later on gets aggregated in the brain . Increased Aβ accumulation in the brain enhances APP/Go protein complex formation, which then initiates Go-GβΥ complex signaling and as a result, irregular activation of the MPAK-p38 pathway causes neurotoxicity. MCP-1 is primarily expressed by glial cells, i.e., astrocytes and microglia. Astrocytes rapidly express MCP-1 in ipsilateral thalamus as a primary response to brain injury. Later on, MCP-1 acts as a potent chemoattractant for monocytes, memory T cells, and dendritic cells, as a result, it initiates a cascade of secondary responses in inflammation and causes neurodegeneration through direct apoptosis. ILs are also secreted during various pathological processes and further enhance neuroinflammation, e.g., IL-1 activates T cells and other inflammatory mediators, which initiate an inflammatory response and activate p38-MAPK. With the initiation of inflammation, neutrophils and macrophages secrete IL-6, which in turn, facilitates the production of C-reactive protein. C-reactive protein further promotes inflammation and increases the production of Aβ-42. Despite this, ubiquilin-1 facilitates the accumulation of insoluble Aβ peptides by affecting BACE1 activity and via assisting presenilin 1 accumulation, which afterward, results in presenilin-dependent γ-secretase degradation of APP. Copper-related protein CutA also interferes with BACE1 activity and indirectly affects APP processing. In AD, iron levels have been found to be elevated and facilitating cognitive decline. Mitoferrin-1 is associated with iron homeostasis and its up-regulation contributes to the excessive accumulation of iron in mitochondria, resulting in increased mitochondria induced oxidative stress. Moreover, aggregation of alpha-synuclein as Lewy bodies is potentiated by ganglioside lipids, which results in increased alpha-synuclein-mediated oxidative stress, neurotoxicity, and ultimately neurodegeneration. From CNS, Aβ is cleared out via perivascular circulation and glymphatic pathway where P-glycoprotein and LRP-1 along with SORLA facilitate its transportation. Disrupted functioning of SORLA prevents Aβ clearance from the brain. Moreover, SORLA facilitates calpain mediated proteolytic degradation of synapsins and thus, potentiating impaired regulation of neurotransmitters release at synapsis. In addition, overactivation of calpain-2 puts restrictions to the extent of LTP and aids Aβ accumulation via supplementing the expression level of β-secretase. On the other hand, CIP2A and CDK5RAP2 facilitate hyperphosphorylation of tau protein; as a result, disruption of nucleocytoplasmic transport causes neuronal death and NFTs. In addition, ApoE4’s isoform-specific interactions with tau, PrPC-induced neurotoxicity, and disrupted Gap43 activities (such as synaptic transmission, membrane permeability, neuronal growth, etc.) also cause an upsurge in NFTs level in the brain. However, the role of CSPGs is remained unexplored yet; they are also found abundantly in Aβ-plaques and NFTs. (A higher resolution / colour version of this figure is available in the electronic copy of the article).
Paper: A Comprehensive Review of Alzheimer’s Association with Related Proteins: Pathological Role and Therapeutic Significance. Deepak Kumar, et al. Curr Neuropharmacol. 2020 Aug;18(8):674-695. PMC7536827, F2
Pathway figure: Proteins associated with neurotoxicity and neurodegeneration
